Organism: Homo sapiens
Category: Drug Action

Compounds and other labels in the diagram
Isoflurophate

Pathway: Isoflurophate Drug Metabolism Action Pathway (PW144789)